LexA regulon
Oceanospirillum sp. MED92, RegPrecise 3

Biological process: SOS response
Effector: DNA damage
Regulator family: LexA
Regulator locus tag: MED92_03977
Regulog: LexA - Oceanospirillales/Alteromonadales
Regulator type: Transcription factor
Regulation mode: repressor
Size: 14 genes in 8 operons
Method: comparative genomics reconstruction; positions are relative to the first gene's start codon

Regulated operons:
- recN. Site: CACTGTATAAAAACACATGT at -28 (score 5.3). Genes: recN (MED92_07346): DNA repair protein RecN.
- dinB. Site: TACTGTATAAATAAACAGTA at -23 (score 6.5). Genes: dinB (MED92_14483): DNA polymerase IV (EC 2.7.7.7).
- lexA-sulA. Sites: CACTGTATAAAAAAACATTA at -87 (score 5.8); TACTGTATAAACAACCAGAA at -28 (score 5.9). Genes: lexA (MED92_03977): SOS-response repressor and protease LexA (EC 3.4.21.88); sulA (MED92_03972): Cell division inhibitor sulA.
- recA-recX. Site: TACTGTCCATACATACAGTA at -61 (score 5.7). Genes: recA (MED92_08116): Recombinase A; recX (MED92_08121): Regulatory protein RecX.
- uvrD. Site: CACTGATTATTTATACAGTG at -34 (score 5.2). Genes: uvrD (MED92_05258): ATP-dependent DNA helicase II.
- ruvC-MED92_08742-ruvA-ruvB. Site: GCCTGTATAAATAACCAGTA at -30 (score 5.5). Genes: ruvC (MED92_08737): Crossover junction endodeoxyribonuclease RuvC (EC 3.1.22.4); MED92_08742: Predicted inner membrane protein; ruvA (MED92_08747): Holliday junction DNA helicase RuvA; ruvB (MED92_08752): Holliday junction DNA helicase RuvB.
- umuD-umuC. Site: TACTGTATATAAATACAGTA at -34 (score 6.5). Genes: umuD (MED92_07246): DNA polymerase V, subunit UmuD; umuC (MED92_07251): DNA polymerase V, subunit UmuC.
- topB. Site: TACTGTTTTTATATACAGTG at -26 (score 5.7). Genes: topB (MED92_11029): DNA topoisomerase III (EC 5.99.1.2).
